MNXR168394: [ribosomal protein uS5]-alanine N-acetyltransferase

Reaction: N-terminal L-alanyl-[ribosomal protein uS5] (MNXM1090194) + acetyl-CoA (MNXM1104266) = N-terminal N(alpha)-acetyl-L-alanyl-[ribosomal protein uS5] (MNXM1090195) + CoA (MNXM727276)
Not balanced or not checked.
Compounds:
- N-terminal L-alanyl-[ribosomal protein uS5] (MNXM1090194; rheaG:10672)
- acetyl-CoA (MNXM1104266; chebi:57288), C23H34N7O17P3S, charge -4, SMILES CC(=O)SCCNC(=O)CCNC(=O)[C@H](O)C(C)(C)COP(=O)([O-])OP(=O)([O-])OC[C@H]1O[C@@H](N2C=NC3=C2N=CN=C3N)[C@H](O)[C@@H]1OP(=O)([O-])[O-]
- N-terminal N(alpha)-acetyl-L-alanyl-[ribosomal protein uS5] (MNXM1090195; rheaG:10673)
- CoA (MNXM727276; chebi:57287), C21H32N7O16P3S, charge -4, SMILES CC(C)(COP(=O)([O-])OP(=O)([O-])OC[C@H]1O[C@@H](N2C=NC3=C2N=CN=C3N)[C@H](O)[C@@H]1OP(=O)([O-])[O-])[C@@H](O)C(=O)NCCC(=O)NCCS
EC numbers: 2.3.1.267 ([ribosomal protein uS5]-alanine N-acetyltransferase)

The same reaction in each source database:
- Rhea 43752: N-terminal L-alanyl-[ribosomal protein uS5] + acetyl-CoA = N-terminal N(alpha)-acetyl-L-alanyl-[ribosomal protein uS5] + CoA + H(+)
